lncRNAs regulate glycolysis through MYC
Long non-coding RNAs in cancer glycolysis and metabolism: mechanisms and translational opportunities. Yaru Ren, et al. Cell Death Dis. 2026 Dec;17(1). PMC12827984, F4

A In colorectal cancer, lncRNA GLCC1 stabilizes MYC via directly interacting with HSP90, leading to the activation of LDHA and promotion of lactate. B lncRNA PWRN1 interacts with glycolytic enzyme PKM2, thereby reducing the expression of MYC and LDHA, and inhibiting HCC proliferation. C MYC-responsive lncRNA glycoLINC, facilitates the interaction between key glycolytic enzymes. D lncRNA PCGEM1 promotes MYC activity to enhance the glycolysis and glutamine metabolism, the pentose phosphate pathway, nucleotide and fatty acid biosynthesis, and the tricarboxylic acid cycle

Candidate Homo sapiens genes, from OCR of the figure and alias matching: LDHA, PGK1, ENO1, PWRN1, PCGEM1
